Ece2 (MGI:MGI:1101356)
Organism: Mus musculus
Type: Gene Ontology causal activity model

Annotated activities:
- mECE2 acts causally upstream of or within peptide hormone processing [sequence similarity: PMID 7797512]
- mECE2 has peptidase activity [sequence similarity: PMID 7797512]
Other statements:
- mECE2 (located in trans-Golgi network) [sequence similarity: PMID 7797512]